S-methylisothiopseudouronium
Mus musculus, Comparative Toxicogenomics Database, MeSH C027744

Interactions in context:
- S-methylisothiopseudouronium inhibits the reaction [IL1B protein results in increased expression of BAX protein] (PMID 12384474)
- S-methylisothiopseudouronium inhibits the reaction [IL1B protein results in increased activity of CASP3 protein] (PMID 12384474)
- S-methylisothiopseudouronium inhibits the reaction [IL1B protein results in increased expression of TP53 protein] (PMID 12384474)
- S-methylisothiopseudouronium analog inhibits the reaction [Carbon Tetrachloride affects the localization of and results in increased activity of NFKB1 protein] (PMID 16874658)
- S-methylisothiopseudouronium analog inhibits the reaction [Carbon Tetrachloride results in increased expression of NOS2 mRNA] (PMID 16874658)
- S-methylisothiopseudouronium analog inhibits the reaction [Carbon Tetrachloride results in increased expression of NOS2 protein] (PMID 16874658)
- S-methylisothiopseudouronium inhibits the reaction [NOS2 protein results in increased phosphorylation of and results in increased activity of PEPD protein] (PMID 16167338)
- S-methylisothiopseudouronium promotes the reaction [Resveratrol results in decreased expression of NOS2] (PMID 23735732)
- S-methylisothiopseudouronium analog inhibits the reaction [Carbon Tetrachloride results in increased expression of PTGS2 mRNA] (PMID 16874658)
- S-methylisothiopseudouronium analog inhibits the reaction [Carbon Tetrachloride results in increased expression of PTGS2 protein] (PMID 16874658)
- S-methylisothiopseudouronium inhibits the reaction [[Morphine results in increased expression of PTGS2 protein] which results in increased abundance of 6-Ketoprostaglandin F1 alpha] (PMID 16325209)
- S-methylisothiopseudouronium inhibits the reaction [[Morphine results in increased expression of PTGS2 protein] which results in increased abundance of Dinoprostone] (PMID 16325209)
- S-methylisothiopseudouronium analog inhibits the reaction [Carbon Tetrachloride results in increased expression of TNF mRNA] (PMID 16874658)

Effects on cell and tissue processes:
- S-methylisothiopseudouronium promotes the reaction [Resveratrol affects negative regulation of nitric oxide biosynthetic process], in Intestines (PMID 23735732)
- S-methylisothiopseudouronium inhibits the reaction [Sodium Fluoride results in increased nitric oxide biosynthetic process], in Microglia, Cell Line, Transformed (PMID 24072958)
- S-methylisothiopseudouronium inhibits the reaction [IL1B protein results in increased positive regulation of apoptotic process], in Heart, Fibroblasts, Cells, Cultured (PMID 12384474)
